Reaction: 3,4-dihydroxybenzoate (MNXM1137687) + NAD(P) (MNXM137) + H2O (WATER) = NAD(P)H (MNXM162231) + 4-hydroxybenzoate (MNXM164) + O2 (MNXM735438)
Not balanced or not checked.

The same reaction in each source database:
- MetaCyc: 4-hydroxybenzoate + NAD(P)H + dioxygen + H+ => protocatechuate + NAD(P)+ + H2O
- ModelSEED: O2 + H+ + 4-Hydroxybenzoate + NADH-P-OR-NOP = H2O + Protocatechuate + NAD-P-OR-NOP

Names: 4-hydroxybenzoate 3-monooxygenase [NAD(P)H]; 1.14.13.33-RXN.c; 4-hydroxybenzoate 3-hydroxylase; 4-hydroxybenzoate 3-monooxygenase (reduced nicotinamide adenine dinucleotide (phosphate)); 4-hydroxybenzoate,NAD(P)H:oxygen oxidoreductase (3-hydroxylating); 4-hydroxybenzoate-3-hydroxylase
EC numbers: 1.14.13.33 (4-hydroxybenzoate 3-monooxygenase [NAD(P)H])
Source identifiers: MetaCyc 1.14.13.33-RXN, ModelSEED rxn17079
MetaNetX MNXR114924
